EC 3.4.22.56: caspase-3 (BRENDA) (part 12 of 13)
Reaction: strict requirement for an Asp residue at positions P1 and P4. It has a preferred cleavage sequence of Asp-Xaa-Xaa-Asp-/- with a hydrophobic amino-acid residue at P2 and a hydrophilic amino-acid residue at P3, although Val or Ala are also accepted at this position

Source tissue (continued):
- myoblast cell line (derived from tadpole tail); Xenopus laevis [Yaoita 1997]
- myotube; Mus musculus [Wang 2010b]
- NCI-H358 cell; Homo sapiens [Delloye-Bourgeois 2009]
- NCI-H460 cell; Homo sapiens [Kim 2008]
- neuroblastoma cell; Homo sapiens [Li 2008]
- neuron; Mus musculus, Homo sapiens, Rattus norvegicus [Han 2002, Sharma 2008, Shimmyo 2008, Fujikawa 2010, Yun 2014]
- neuron (West Nile virus induces caspase 3 activation and apoptosis in the brains of wild-type mice. Caspase 3-dependent apoptosis contributes to the pathogenesis of lethal West Nile virus encephalitis); Mus musculus [Samuel 2007]
- neuron (neuronal cortical cell, during glutamte-induced apoptotic cell death, glutamate induces activation of calpain, enzyme and translocation of mitochondrial apoptosis inducing factor AIF to cytosol and nuclei. These processes are inhibited/reversed by 17beta-estradiol and DELTA8,17beta-estradiol with the latter being more potent); Rattus norvegicus [Zhang 2006]
- neuron (pyramidal CA1); Rattus norvegicus [Danielisova 2009]
- neuronal cell line; Rattus norvegicus [Teschendorf 2008]
- neutrophil; Homo sapiens [van Raam 2008]
- NIH-3T3 cell; Mus musculus [Barry 2009]
- non-small cell lung cancer cell; Homo sapiens [Delloye-Bourgeois 2009]
- OECM-1 cell; Homo sapiens [Chen 2009b]
- ovary; Rattus norvegicus [Flaws 1995]
- ovary (level of caspase-3 does not change significantly in theca tissue during follicle development. Procaspase-3 level is elevated 2-fold to 5-fold in preovulatory, compared to prehierarchal follicle granulosa cells); Gallus gallus [Johnson 2000]
- ovary carcinoma cell; Homo sapiens [Chan 2009]
- OVCA-420 cell (ovarian carcinoma cell line); Homo sapiens [Chan 2009]
- OVCA-429 cell (ovarian carcinoma cell line); Homo sapiens [Chan 2009]
- OVCA-433 cell (ovarian carcinoma cell line); Homo sapiens [Chan 2009]
- OVCAR-3 cell (ovarian carcinoma cell line); Homo sapiens [Chan 2009]
- P-388 cell (leukemia cell); Mus musculus [Nomura 2008]
- PANC-1 cell; Homo sapiens [Glazer 2010]
- pancreas (islet cell); Mus musculus [Burkhardt 2006]
- pancreatic adenocarcinoma cell; Homo sapiens [Glazer 2010]
- pancreatic islet; Mus musculus, Homo sapiens [Burkhardt 2006, Cheng 2009]
- parotid acinar cell (epithelial acinar cells, nonobese diabetic mouse acinar cells at 16 weeks show increased caspase 3 activity); Mus musculus [Calafat 2009]
- PC-12 cell; Rattus norvegicus [Chang 2010, Chen 2011]
- peripheral blood; Mus musculus [Yi 2009]
- peripheral blood mononuclear cell; Homo sapiens [Djordjevic 2010]
- pheochromocytoma cell; Homo sapiens [Erhadt 1997]
- pituitary adenoma cell; Homo sapiens [Chen 2009b]
- RAW-264 cell; Mus musculus [Katao 2014]
- renal tubule; Homo sapiens [Meier 2008]
- retina; Rattus norvegicus [Goebel 2009, Camelo 2009]
- RGM-1 cell (gastric mucosal cell); Rattus norvegicus [Mustonen 2009]
- RL95-2 cell (endometrial carcinoma cell line); Homo sapiens [Chan 2009]
- SCC-25 cell; Homo sapiens [Chen 2009b]
- sensory cell of embryo; Mus musculus [Mukasa 1997]
- serum; Rattus norvegicus [Cao 2010]
- SK-MEL-1 cell; Homo sapiens [Chen 2009a]
- skeletal muscle; Mus musculus [van de Craen 1997]
- skeletal muscle (during differentiation of myoblasts to myotubes, there is an obligatory, transient increase in caspase-3 activity, accompanied by a corresponding increase in proteasome activity and cleavage of Rpt2 and Rpt6); Mus musculus [Wang 2010b]
- skin; Canis lupus familiaris [Sano 2004]
- SKOV-3 cell (ovarian carcinoma cell line); Homo sapiens [Chan 2009]
- small intestine; Canis lupus familiaris [Sano 2004]
- spinal cord; Oryctolagus cuniculus [Emmez 2010]
- spleen; Mus musculus, Larimichthys crocea [van de Craen 1997, Li 2011]
- submandibular gland; Mus musculus [Calafat 2009]
- synovial tissue (from healthy and arthritic individuals); Homo sapiens [Dharmapatni 2009]
- T-cell; Homo sapiens [Fernandes-Alnemri 1994]
- T-cell leukemia cell; Homo sapiens [Schlegel 1996]
- T-lymphocyte; Rattus norvegicus [Camelo 2009]
- T-lymphocyte (CD4+ and CD8+ T cells); Homo sapiens [Gupta 2009]
- T-lymphocyte (CD8+CD28- T lymphocytes show significantly higher levels of caspase-3 compared with their CD28+ counterparts); Homo sapiens [Parish 2009]
- T-lymphocyte (activated, from human peripheral blood); Homo sapiens [Coiras 2008]
- teratocarcinoma cell; Homo sapiens [Han 2002]
- THP-1 cell; Homo sapiens [Schlegel 1996, Casely-Hayford 2009]
- thymocyte (constitutive caspase-3 activity); Rattus norvegicus [Amantini 2008]
- U-937 cell; Homo sapiens [Erhadt 1997]
- U-937 cell (myeloid leukemia cells); Homo sapiens [Park 2008]
- U-937 cell (promyelocytic leukemia); Homo sapiens [Mohr 1997]
- umbilical vein endothelial cell; Homo sapiens [Jin 2009]
- urinary tract (upper part, expression of caspase-3 is associated with the pathologic stage in urothelial carcinomas, immunohistochemic analysis, overview); Homo sapiens [Jeong 2009]
- vascular smooth muscle cell (from umbilical cord); Homo sapiens [Artwohl 2009]
- XLT-15 cell (myoblast cell line derived from tadpole tail); Xenopus laevis [Yaoita 1997]

Post-translational modification:
- caspase-3 is S-nitrosylated under basal conditions to prevent activation; Homo sapiens [Anathy 2009]
- proteolytic modification (activation site is IETD (P4,P3,P2,P1)); Homo sapiens [Thornberry 1997]
- proteolytic modification (both Mch4 and granzyme B cleave recombinant proCPP32 at a conserved IXXD-S sequence to produce the large and small subunits of the active protease. Granzyme B cleaves at Asp175 to generate the small C-terminal subunit, 12000 Da, and te large N-terminal subunit. Cleavage of the prodomain is an autocatalytic activity of the activated CPP32); Homo sapiens [Fernandes-Alnemri 1996]
- proteolytic modification (caspase-3 is activated by cleavage); Homo sapiens [Dharmapatni 2009]
- proteolytic modification (caspase-3 is activated from procaspase-3 by cleavage); Rattus norvegicus, Homo sapiens [Amantini 2008, Park 2008]
- proteolytic modification (caspase-3 is expressed as an inactive 32 kDa precursor from which the p20 and p11 subunits are proteolytically generated during onset of apoptosis); Homo sapiens [Coiras 2008]
- proteolytic modification (caspase-8 is activated when procaspase-8 is cleaved subsequently from the recruitment of Fas associated protein with death domain, FADD, to the death-effector domain site of procaspase-8 during the oligomerization of death receptor and its ligand); Homo sapiens [Cheah 2009]
- proteolytic modification (caspase-9 and caspase-8 activate procaspase-3 to caspase-3 by cleavage); Mus musculus, Homo sapiens [Jin 2009]
- proteolytic modification (caspases are synthesized in the cell as single-chain precursors and are activated by cleavage at the conserved Asp297 residue, where a conformational change occurs bringing it into the correct alignment for catalysis); Homo sapiens [McGonigal 2008]
- proteolytic modification (cleavage of procaspase-3 to the active 17 kDa form. Caspase-3 activation occurs after TNF stimulation at later time points and is not associated with TNF receptosomes); Homo sapiens [Edelmann 2011]
- proteolytic modification (different processsing of membrane-bound and cytoplasmic enzyme); Homo sapiens [Krebs 2000]
- proteolytic modification (during spontaneous neutrophil apoptosis caspase-3 are rapidly activated); Homo sapiens [van Raam 2008]
- proteolytic modification (inactive 32000 Da proform of caspase-3 is basally expressed in macrophages, virus infection induces the cleavage of procaspase into the mature 17000 Da form); Homo sapiens [Pirhonen 2001]
- proteolytic modification (pro-caspase-3 is cleaved and activated to caspase-3, pre-treatment of cells with HA14-1 followed by paclitaxel induces cleavage of pro-caspase-3 to active form); Homo sapiens [Arisan 2009]
- proteolytic modification (procapase-3 is cleaved to active caspase-3); Homo sapiens [Stegh 2008]
- proteolytic modification (procaspase-3 is activated by cleavage through caspase-8 and caspase-9 leading to apoptosis); Rattus norvegicus [Guerleyen 2009]
- proteolytic modification (procaspase-3 is activated by cleavage to caspase-3); Homo sapiens [Epple 2009]
- proteolytic modification (procaspase-3 is cleaved to active caspase-3); Mus musculus [Andersen 2009]
- proteolytic modification (procaspase-8 is activated by cleavage to caspase-8); Homo sapiens [Anathy 2009]
- proteolytic modification (upon purification and activation, caspase-3 subunits A and B are processed to yield the sequences S29GIS...IETD175 and S176GVD YFYH277-(H)7); Homo sapiens [Wang 2010a]

Variants:
- caspase-3 gene silencing leads to inhibition of apoptosis in insulinoma cells and human islets, caspase-3 upregulation leads to the generation of active caspase-6 and caspase-7, which in turn degrade a number of intracellular protein substrates; Homo sapiens [Cheng 2009]
- caspase-3 knockout by shRNA, generation of double knockdown cells lacking caspase-3 and caspase-7, EC 3.4.22.60, activity. Generation of caspase-7-based chimeric constructs with various regions of caspase-3, EC 3.4.22.56; Homo sapiens [Nakatsumi 2010]
- construction of a caspase-3/-7 double-knockout mouse embryonic fibroblasts cell model for studying of autophagy contributing to the mechanism of increased cell death, following inhibition of apoptosis; Mus musculus [Kim 2008]
- construction of an in vivo mouse hind limb H460 lung cancer model; Homo sapiens [Kim 2008]
- engineering of CHO cells for more robust cell lines includes reduction of apoptotic capase-3, activities in different mutant cell lines, overview. The cells exhibit a reduction in caspase 3 activity of at least 60% and a 170% enhancement in mitochondrial membrane potential compared to controls when treated with staurosporine; Cricetulus griseus [Dorai 2009]
- engineering of a light-activated human caspase-3 (Caspase-LOV) by exploiting its natural spring-loaded activation mechanism through rational insertion of the light-sensitive LOV2 domain that expands upon illumination; Homo sapiens [Smart 2017]
- C143A (inactive enzyme. Catalytically inactive p17 polypeptide is expressed in a stable manner, while wild-type p17 is rapidly degraded); Homo sapiens [Tawa 2006]
- C163G (transfection of human breast cancer cells lacking enzyme with wild-type or mutant cDNA. Expression of wild-type, but not the inactive mutants C163G or C163S, is associated with increased enzyme activity and susceptibility to staurosporine-induced apoptosis. Wild-type and mutant transfection results in inhibition of cell growth and decrease in phosphorylation of the Akt protein compared to control); Rattus norvegicus [Faraglia 2005]
- C163S (transfection of human breast cancer cells lacking enzyme with wild-type or mutant cDNA. Expression of wild-type, but not the inactive mutants C163G or C163S, is associated with increased enzyme activity and susceptibility to staurosporine-induced apoptosis. Wild-type and mutant transfection results in inhibition of cell growth and decrease in phosphorylation of the Akt protein compared to control); Rattus norvegicus [Faraglia 2005]
- D179A (increase both in kcat- and KM-value. D179 is involved in substrate recognition); Homo sapiens [Ganesan 2006a]
- DELTA176-181 (decrease both in kcat- and KM-value); Homo sapiens [Ganesan 2006a]
- R207E/C163S (site-directed mutagenesis, the mutant resides in the cytoplasm); Homo sapiens [Luo 2010]
- R64E (site-directed mutagenesis, the mutant existed in the nuclear fraction, the subcellular localization signal in the rev-caspase-3 is not disrupted by the R64E mutation); Homo sapiens [Luo 2010]
- R64E/C163S (site-directed mutagenesis, the mutant resides in the cytoplasm); Homo sapiens [Luo 2010]
- R64E/R207E (site-directed mutagenesis, the mutant resides in the cytoplasm); Homo sapiens [Luo 2010]

Subunits:
- Lyccasp3 exhibits a conserved caspase-3 architecture including a prodomain, a large subunit and a small subunit; Larimichthys crocea [Li 2011]
- caspase-3 is expressed as an inactive 32 kDa precursor from which the p20 and p11 subunits are proteolytically generated during onset of apoptosis; Homo sapiens [Coiras 2008]
- two bands of 12000 Da and 17000 Da are detected by SDS-PAGE; Homo sapiens [Mittl 1997]
- x * 15000, recombinant, active processed enzyme, SDS-PAGE, x * 35000, recombinant, inactive unprocessed enzyme, SDS-PAGE; Homo sapiens [McGonigal 2008]
- x * 33000, precursor form, x * 29000, mature form processed at prodomain alone, i.e. large subunit, x * 13000, small subunit, SDS-PAGE; Danio rerio [Chakraborty 2006]
- dimer (active caspase-3 is a homodimer of two heterodimer subunits, with one active site on each subunit); Homo sapiens [Jiang 2011]
- heterotetramer (2 * p17, large subunit, + 2 * p12, small subunit, SDS-PAGE); Homo sapiens [Tawa 2006]
- homodimer; Homo sapiens [Nakatsumi 2010]
- monomer (1 * 75000, SDS-PAGE); Solanum tuberosum [Fernandez 2015]

References:
[Thornberry 1997] Thornberry, N.A.; Rano, T.A.; Peterson, E.P.; et al. A combinatorial approach defines specificities of members of the caspase family and granzyme B. Functional relationships established for key mediators of apoptosis (1997), J. Biol. Chem., 272, 17907-17911.
[Fernandes-Alnemri 1996] Fernandes-Alnemri, T.; Armstrong, R.C.; Krebs, J.F.; Srinivasula, S.M.; Wang, L.; Bullrich, F.; Fritz, L.C.; Trapani, J.A.; Tomaselli, K.J.; Litwack, G.; Alnemri, E.S. In vitro activation of CPP32 and Mch3 by Mch4, a novel human apoptotic cysteine protease containing two FADD-like domains (1996), Proc. Natl. Acad. Sci. USA, 93, 7464-7469.
[van de Craen 1997] van de Craen, M.; Vandenabeele, P.; Declercq, W.; van den Brande, I.; van Loo, G.; Molemans, F.; Schotte, P.; van Criekinge, W.; Beyaert, R.; Fiers, W. Characterization of seven murine caspase family members (1997), FEBS Lett., 403, 61-69.
[Fernandes-Alnemri 1994] Fernandes-Alnemri, T.; Litwack, G.; Alnemri E.S. CPP32, a novel human apoptotic protein with homology to Caenorhabditis elegans cell death protein Ced-3 and mammalian interleukin-1 beta-converting enzyme (1994), J. Biol. Chem., 269, 30761-30764.
[Mukasa 1997] Mukasa, T.; Urase, K.; Momoi, M.Y.; Kimura, I.; Momoi, T. Specific expression of CPP32 in sensory neurons of mouse embryos and activation of CPP32 in the apoptosis induced by a withdrawal of NGF (1997), Biochem. Biophys. Res. Commun., 231, 770-774.
[Flaws 1995] Flaws, J.A.; Kugu, K.; Trbovich, A.M.; Desanti, A.; Tilly, K.I.; Hirshfield, A.N.; Tilly, J.L. Interleukin-1 beta-converting enzyme-related proteases (IRPs) and mammalian cell death: dissociation of IRP-induced oligonucleosomal endonuclease activity from morphological apoptosis in granulosa cells of the ovarian follicle (1995), Endocrinology, 136, 5042-5053.
[Yaoita 1997] Yaoita, Y.; Nakajima, K. Induction of apoptosis and CPP32 expression by thyroid hormone in a myoblastic cell line derived from tadpole tail (1997), J. Biol. Chem., 272, 5122-5127.
[Mohr 1997] Mohr, S.; Zech, B.; Lapetina, E.G.; Brune, B. Inhibition of caspase-3 by S-nitrosation and oxidation caused by nitric oxide (1997), Biochem. Biophys. Res. Commun., 238, 387-391.
[Han 2002] Han, B.H.; Xu, D.; Choi, J.; Han, Y.; Xanthoudakis, S.; Roy, S.; Tam, J.; Vaillancourt, J.; Colucci, J.; Siman, R.; Giroux, A.; Robertson, G.S.; Zamboni, R.; Nicholson, D.W.; Holtzman, D.M. Selective, reversible caspase-3 inhibitor is neuroprotective and reveals distinct pathways of cell death after neonatal hypoxic-ischemic brain injury (2002), J. Biol. Chem., 277, 30128-30136.
[Erhadt 1997] Erhadt, P.; Tomaselli, K.J.; Cooper, G.M. Identification of the MDM2 oncoprotein as a substrate for CPP32-like apoptotic proteases (1997), J. Biol. Chem., 272, 15049-15052.
[Krebs 2000] Krebs, J.F.; Srinivasan, A.; Wong, A.M.; Tomaselli, K.J.; Fritz, L.C.; Wu, J.C. Heavy membrane-associated caspase 3: identification, isolation, and characterization (2000), Biochemistry, 39, 16056-16063.
[Schlegel 1996] Schlegel, J.; Peters, I.; Orrenius, S.; Miller, D.K.; Thornberry, N.A.; Yamin, T.T.; Nicholson, D.W. CPP32/apopain is a key interleukin 1beta converting enzyme-like protease involved in Fas-mediated apoptosis (1996), J. Biol. Chem., 271, 1841-1844.
[Johnson 2000] Johnson, A.L.; Bridgeham, J.T. Caspase-3 and -6 expression and enzyme activity in hen granulosa cell (2000), Biol. Reprod., 62, 589-598.
[Mittl 1997] Mittl, P.R.E.; di Marco, S.; Krebs, J.F.; et al. Structure of recombinant human CPP32 in complex with the tetrapeptide acetyl-Asp-Val-Ala-Asp fluoromethyl ketone (1997), J. Biol. Chem., 272, 6539-6547.
[Pirhonen 2001] Pirhonen, J.; Sareneva, T.; Julkunen, I.; Matikainen, S. Virus infection induces proteolytic processing of IL-18 in human macrophages via caspase-1 and caspase-3 activation (2001), Eur. J. Immunol., 31, 726-733.
[Tawa 2006] Tawa, P.; Giroux, A.; Grimm, E.; Han, Y.; Nicholson, D.W.; Xanthoudakis, S. Correlating the fractional inhibition of caspase-3 in NT2 cells with apoptotic markers using an active-caspase-3 enzyme-linked immunosorbent assay (2006), Anal. Biochem., 350, 32-40.
[Zhang 2006] Zhang, Y.; Bhavnani, B.R. Glutamate-induced apoptosis in neuronal cells is mediated via caspase-dependent and independent mechanisms involving calpain and caspase-3 proteases as well as apoptosis inducing factor (AIF) and this process is inhibited by equine estrogens (2006), BMC Neurosci., 7, 49.
[Burkhardt 2006] Burkhardt, B.R.; Greene, S.R.; White, P.; Wong, R.K.; Brestelli, J.E.; Yang, J.; Robert, C.E.; Brusko, T.M.; Wasserfall, C.H.; Wu, J.; Atkinson, M.A.; Gao, Z.; Kaestner, K.H.; Wolf, B.A. PANDER-induced cell-death genetic networks in islets reveal central role for caspase-3 and cyclin-dependent kinase inhibitor 1A (p21) (2006), Gene, 369, 134-141.
[Faraglia 2005] Faraglia, B.; Bonsignore, A.; Scaldaferri, F.; Boninsegna, A.; Cittadini, A.; Mancuso, C.; Sgambato, A. Caspase-3 inhibits the growth of breast cancer cells independent of protease activity (2005), J. Cell. Physiol., 202, 478-482.
[Ganesan 2006a] Ganesan, R.; Mittl, P.R.; Jelakovic, S.; Gruetter, M.G. Extended substrate recognition in caspase-3 revealed by high resolution X-ray structure analysis (2006), J. Mol. Biol., 359, 1378-1388.
[Sano 2004] Sano, J.; Oguma, K.; Kano, R.; Hasegawa, A. Characterization of canine caspase-3 (2004), J. Vet. Med. Sci., 66, 563-567.
[Chakraborty 2006] Chakraborty, C.; Nandi, S.S.; Sinha, S.; Gera, V.K. Zebrafish caspase-3: molecular cloning, characterization, crystallization and phylogenetic analysis (2006), Protein Pept. Lett., 13, 633-640.
[Samuel 2007] Samuel, M.A.; Morrey, J.D.; Diamond, M.S. Caspase 3-dependent cell death of neurons contributes to the pathogenesis of West Nile virus encephalitis (2007), J. Virol., 81, 2614-2623.
[Andersen 2009] Andersen, A.D.; Poulsen, K.A.; Lambert, I.H.; Pedersen, S.F. HL-1 mouse cardiomyocyte injury and death after simulated ischemia and reperfusion: roles of pH, Ca2+-independent phospholipase A2, and Na+/H+ exchange (2009), Am. J. Physiol. Cell Physiol., 296, C1277-C1242.
[Nomura 2008] Nomura, M.; Takahashi, T.; Uesugi, A.; Tanaka, R.; Kobayashi, S. Inotodiol, a lanostane triterpenoid, from Inonotus obliquus inhibits cell proliferation through caspase-3-dependent apoptosis (2008), Anticancer Res., 28, 2691-2696.
[Cheah 2009] Cheah, Y.H.; Nordin, F.J.; Tee, T.T.; Azimahtol, H.L.; Abdullah, N.R.; Ismail, Z. Antiproliferative property and apoptotic effect of xanthorrhizol on MDA-MB-231 breast cancer cells (2009), Anticancer Res., 28, 3677-3689.
[McGonigal 2008] McGonigal, K.; Tanha, J.; Palazov, E.; Li, S.; Gueorguieva-Owens, D.; Pandey, S. Isolation and functional characterization of single domain antibody modulators of caspase-3 and apoptosis (2008), Appl. Biochem. Biotechnol., 157, 226-236.
[Yi 2009] Yi, J.Y.; Hirabayashi, Y.; Choi, Y.K.; Kodama, Y.; Kanno, J.; Han, J.H.; Inoue, T.; Yoon, B.I. Benzene activates caspase-4 and -12 at the transcription level, without an association with apoptosis, in mouse bone marrow cells lacking the p53 gene (2009), Arch. Toxicol., 83, 795-803.
[Dharmapatni 2009] Dharmapatni, A.A.; Smith, M.D.; Findlay, D.M.; Holding, C.A.; Evdokiou, A.; Ahern, M.J.; Weedon, H.; Chen, P.; Screaton, G.; Xu, X.N.; Haynes, D.R. Elevated expression of caspase-3 inhibitors, survivin and xIAP correlates with low levels of apoptosis in active rheumatoid synovium (2009), Arthritis Res. Ther., 11, R13.
[Calafat 2009] Calafat, M.; Larocca, L.; Roca, V.; Hauk, V.; Pregi, N.; Nesse, A.; Perez Leiros, C. Vasoactive intestinal peptide inhibits tumor necrosis factor-alpha-induced apoptotic events in acinar cells from non-obese diabetic mice submandibular glands (2009), Arthritis Res. Ther., 11, R53.
[Artwohl 2009] Artwohl, M.; Lindenmair, A.; Roden, M.; Waldhaeusl, W.K.; Freudenthaler, A.; Klosner, G.; Ilhan, A.; Luger, A.; Baumgartner-Parzer, S.M. Fatty acids induce apoptosis in human smooth muscle cells depending on chain length, saturation, and duration of exposure (2009), Atherosclerosis, 202, 351-362.
[Dorai 2009] Dorai, H.; Kyung, Y.S.; Ellis, D.; Kinney, C.; Lin, C.; Jan, D.; Moore, G.; Betenbaugh, M.J. Expression of anti-apoptosis genes alters lactate metabolism of chinese hamster ovary cells in culture (2009), Biotechnol. Bioeng., 103, 592-608.
[van Raam 2008] van Raam, B.J.; Drewniak, A.; Groenewold, V.; van den Berg, T.K.; Kuijpers, T.W. Granulocyte colony-stimulating factor delays neutrophil apoptosis by inhibition of calpains upstream of caspase-3 (2008), Blood, 112, 2046-2054.
[Goebel 2009] Goebel, D.J. Selective blockade of CaMKII-alpha inhibits NMDA-induced caspase-3-dependent cell death but does not arrest PARP-1 activation or loss of plasma membrane selectivity in rat retinal neurons (2009), Brain Res., 1256, 190-204.
[Arisan 2009] Arisan, E.D.; Kutuk, O.; Tezil, T.; Bodur, C.; Telci, D.; Basaga, H. Small inhibitor of Bcl-2, HA14-1, selectively enhanced the apoptotic effect of cisplatin by modulating Bcl-2 family members in MDA-MB-231 breast cancer cells (2009), Breast Cancer Res. Treat., 119, 271-281.
[Chan 2009] Chan, Q.K.; Ngan, H.Y.; Ip, P.P.; Liu, V.W.; Xue, W.C.; Cheung, A.N. Tumor suppressor effect of follistatin-like 1 in ovarian and endometrial carcinogenesis: a differential expression and functional analysis (2009), Carcinogenesis, 30, 114-121.
[Danielisova 2009] Danielisova, V.; Gottlieb, M.; Nemethova, M.; Krav?ukova, P.; Domorakova, I.; Mechirova, E.; Burda, J. Bradykinin postconditioning protects pyramidal CA1 neurons against delayed neuronal death in rat hippocampus (2009), Cell. Mol. Neurobiol., 29, 871-878.
[Meier 2008] Meier, M.; Nitschke, M.; Hocke, C.; Kramer, J.; Jabs, W.; Steinhoff, J.; Schutt, M. Insulin inhibits caspase-3 activity in human renal tubular epithelial cells via the PI3-kinase/Akt pathway (2008), Cell. Physiol. Biochem., 21, 279-286.
[Mustonen 2009] Mustonen, H.; Puolakkainen, P.; Kemppainen, E.; Kiviluoto, T.; Kivilaakso, E. Taurocholate potentiates ethanol-induced NF-kappaB activation and inhibits caspase-3 activity in cultured rat gastric mucosal cells (2009), Digest. Dis. Sci., 54, 928-936.
[Casely-Hayford 2009] Casely-Hayford, M.A.; Nicholas, S.A.; Sumbayev, V.V. Azinomycin epoxide induces activation of apoptosis signal-regulating kinase 1 (ASK1) and caspase 3 in a HIF-1alpha-independent manner in human leukaemia myeloid macrophages (2009), Eur. J. Pharmacol., 602, 262-267.
[Epple 2009] Epple, H.J.; Schneider, T.; Troeger, H.; Kunkel, D.; Allers, K.; Moos, V.; Amasheh, M.; Loddenkemper, C.; Fromm, M.; Zeitz, M.; Schulzke, J.D. Impairment of the intestinal barrier is evident in untreated but absent in suppressively treated HIV-infected patients (2009), Gut, 58, 220-227.
[Jeong 2009] Jeong, I.G.; Kim, S.H.; Jeon, H.G.; Kim, B.H.; Moon, K.C.; Lee, S.E.; Lee, E. Prognostic value of apoptosis-related markers in urothelial cancer of the upper urinary tract (2009), Hum. Pathol., 40, 668-677.
[Chen 2009a] Chen, N.; Gong, J.; Chen, X.; Meng, W.; Huang, Y.; Zhao, F.; Wang, L.; Zhou, Q. Caspases and inhibitor of apoptosis proteins in cutaneous and mucosal melanoma: expression profile and clinicopathologic significance (2009), Hum. Pathol., 40, 950-956.
[Jin 2009] Jin, D.; Ojcius, D.M.; Sun, D.; Dong, H.; Luo, Y.; Mao, Y.; Yan, J. Leptospira interrogans induces apoptosis in macrophages via caspase-8- and caspase-3-dependent pathways (2009), Infect. Immun., 77, 799-809.
[Anathy 2009] Anathy, V.; Aesif, S.W.; Guala, A.S.; Havermans, M.; Reynaert, N.L.; Ho, Y.S.; Budd, R.C.; Janssen-Heininger, Y.M. Redox amplification of apoptosis by caspase-dependent cleavage of glutaredoxin 1 and S-glutathionylation of Fas (2009), J. Cell Biol., 184, 241-252.
[Sharma 2008] Sharma, S.; Ravichandran, V.; Jain, P.K.; Mourya, V.K.; Agrawal, R.K. Prediction of caspase-3 inhibitory activity of 1,3-dioxo-4-methyl-2,3-dihydro-1h-pyrrolo[3,4-c] quinolines: QSAR study (2008), J. Enzyme Inhib. Med. Chem., 23, 424-431.
[Barry 2009] Barry, G.M.; Breakwell, L.; Fragkoudis, R.; Attarzadeh-Yazdi, G.; Rodriguez-Andres, J.; Kohl, A.; Fazakerley, J.K. PKR acts early in infection to suppress Semliki Forest virus production and strongly enhances the type-I interferon response (2009), J. Gen. Virol., 90, 1382-1391.
[Parish 2009] Parish, S.T.; Wu, J.E.; Effros, R.B. Modulation of T lymphocyte replicative senescence via TNF-{alpha} inhibition: role of caspase-3 (2009), J. Immunol., 182, 4237-4243.
[Delloye-Bourgeois 2009] Delloye-Bourgeois, C.; Brambilla, E.; Coissieux, M.M.; Guenebeaud, C.; Pedeux, R.; Firlej, V.; Cabon, F.; Brambilla, C.; Mehlen, P.; Bernet, A. Interference with netrin-1 and tumor cell death in non-small cell lung cancer (2009), J. Natl. Cancer Inst., 101, 237-247.
[Shimmyo 2008] Shimmyo, Y.; Kihara, T.; Akaike, A.; Niidome, T.; Sugimoto, H. Three distinct neuroprotective functions of myricetin against glutamate-induced neuronal cell death: involvement of direct inhibition of caspase-3 (2008), J. Neurosci. Res., 86, 1836-1845.
[Camelo 2009] Camelo, S.; Lajavardi, L.; Bochot, A.; Goldenberg, B.; Naud, M.C.; Brunel, N.; Lescure, B.; Klein, C.; Fattal, E.; Behar-Cohen, F.; de Kozak, Y. Protective effect of intravitreal injection of vasoactive intestinal peptide-loaded liposomes on experimental autoimmune uveoretinitis (2009), J. Ocul. Pharmacol. Ther., 25, 9-21.
[Amantini 2008] Amantini, C.; Mosca, M.; Lucciarini, R.; Perfumi, M.C.; Santoni, G. Thiorphan-induced survival and proliferation of rat thymocytes by activation of Akt/survivin pathway and inhibition of caspase-3 activity (2008), J. Pharmacol. Exp. Ther., 327, 215-225.
[Gupta 2009] Gupta, S.; Agrawal, S.; Gollapudi, S. Differential effect of human herpesvirus 6A on cell division and apoptosis among naive and central and effector memory CD4+ and CD8+ T-cell subsets (2009), J. Virol., 83, 5442-5450.
[Park 2008] Park, M.J.; Kwon, H.Y.; Lee, E.O.; Lee, H.J.; Ahn, K.S.; Kim, M.O.; Kim, C.H.; Ahn, K.S.; Kim, S.H. DMNQ-S17 inhibits constitutive NF-kappaB activation leading to induction of apoptosis through the activation of caspase-3 in human myeloid leukemia U937 cells (2008), Life Sci., 83, 460-467.
[Cheng 2009] Cheng, G.; Zhu, L.; Mahato, R.I. Caspase-3 gene silencing for inhibiting apoptosis in insulinoma cells and human islets (2009), Mol. Pharm., 5, 1093-1102.
[Chen 2009b] Chen, Y.W.; Lin, G.J.; Chia, W.T.; Lin, C.K.; Chuang, Y.P.; Sytwu, H.K. Triptolide exerts anti-tumor effect on oral cancer and KB cells in vitro and in vivo (2009), Oral Oncol., 45, 562-568.
[Kim 2008] Kim, K.W.; Moretti, L.; Lu, B. M867, a novel selective inhibitor of caspase-3 enhances cell death and extends tumor growth delay in irradiated lung cancer models (2008), PLoS ONE, 3, e2275.
[Stegh 2008] Stegh, A.H.; Kesari, S.; Mahoney, J.E.; Jenq, H.T.; Forloney, K.L.; Protopopov, A.; Louis, D.N.; Chin, L.; DePinho, R.A. Bcl2L12-mediated inhibition of effector caspase-3 and caspase-7 via distinct mechanisms in glioblastoma (2008), Proc. Natl. Acad. Sci. USA, 105, 10703-10708.
[Li 2008] Li, C.; Wu, Z.; Liu, M.; Pazgier, M.; Lu, W. Chemically synthesized human survivin does not inhibit caspase-3 (2008), Protein Sci., 17, 1624-1629.
[Guerleyen 2009] Guerleyen, H.; Christiansen, H.; Tello, K.; Dudas, J.; Hermann, R.M.; Rave-Fraenk, M.; Hess, C.F.; Ramadori, G.; Saile, B. Irradiation leads to sensitization of hepatocytes to TNF-alpha-mediated apoptosis by upregulation of IkappaB expression (2009), Radiat. Environ. Biophys., 48, 85-94.
[Teschendorf 2008] Teschendorf, P.; Vogel, P.; Wippel, A.; Krumnikl, J.J.; Spoehr, F.; Boettiger, B.W.; Popp, E. The effect of intracerebroventricular application of the caspase-3 inhibitor zDEVD-FMK on neurological outcome and neuronal cell death after global cerebral ischaemia due to cardiac arrest in rats (2008), Resuscitation, 78, 85-91.
[Coiras 2008] Coiras, M.; Lopez-Huertas, M.R.; Mateos, E.; Alcami, J. Caspase-3-mediated cleavage of p65/RelA results in a carboxy-terminal fragment that inhibits IkappaBalpha and enhances HIV-1 replication in human T lymphocytes (2008), Retrovirology, 5, 109.
[Emmez 2010] Emmez, H.; Yildirim, Z.; Kale, A.; Toenge, M.; Durdag, E.; Boercek, A.O.; Ucankus, L.N.; Dogulu, F.; Kilic, N.; Baykaner, M.K. Anti-apoptotic and neuroprotective effects of alpha-lipoic acid on spinal cord ischemia-reperfusion injury in rabbits (2010), Acta Neurochir. (Wien), 152, 1591-1600.
[Cao 2010] Cao, H.; Qian, H.; Xu, W.; Zhu, W.; Zhang, X.; Chen, Y.; Wang, M.; Yan, Y.; Xie, Y. Mesenchymal stem cells derived from human umbilical cord ameliorate ischemia/reperfusion-induced acute renal failure in rats (2010), Biotechnol. Lett., 32, 725-732.
[Djordjevic 2010] Djordjevic, V.V.; Stojanovic, I.; Stankovic-Ferlez, D.; Ristic, T.; Lazarevic, D.; Cosic, V.; Djordjevic, V.B. Plasma nitrite/nitrate concentrations in patients with schizophrenia (2010), Clin. Chem. Lab. Med., 48, 89-94.
[Chang 2010] Chang, C.H.; Chen, C.Y.; Chiou, J.Y.; Peng, R.Y.; Peng, C.H. Astaxanthine secured apoptotic death of PC12 cells induced by beta-amyloid peptide 25-35: its molecular action targets (2010), J. Med. Food, 13, 548-556.
[Fujikawa 2010] Fujikawa, D.G.; Zhao, S.; Ke, X.; Shinmei, S.S.; Allen, S.G. Mild as well as severe insults produce necrotic, not apoptotic, cells: evidence from 60-min seizures (2010), Neurosci. Lett., 469, 333-337.
[Glazer 2010] Glazer, E.S.; Kaluarachchi, W.D.; Massey, K.L.; Zhu, C.; Curley, S.A. Bioengineered arginase I increases caspase-3 expression of hepatocellular and pancreatic carcinoma cells despite induction of argininosuccinate synthetase-1 (2010), Surgery, 148, 310-318.
[Wang 2010a] Wang, Z.; Watt, W.; Brooks, N.A.; Harris, M.S.; Urban, J.; Boatman, D.; McMillan, M.; Kahn, M.; Heinrikson, R.L.; Finzel, B.C.; Wittwer, A.J.; Blinn, J.; Kamtekar, S.; Tomasselli, A.G. Kinetic and structural characterization of caspase-3 and caspase-8 inhibition by a novel class of irreversible inhibitors (2010), Biochim. Biophys. Acta, 1804, 1817-1831.
[Jiang 2011] Jiang, Y.; Hansen, T.V. Isatin 1,2,3-triazoles as potent inhibitors against caspase-3 (2011), Bioorg. Med. Chem. Lett., 21, 1626-1629.
[Luo 2010] Luo, M.; Lu, Z.; Sun, H.; Yuan, K.; Zhang, Q.; Meng, S.; Wang, F.; Guo, H.; Ju, X.; Liu, Y.; Ye, T.; Lu, Z.; Zhai, Z. Nuclear entry of active caspase-3 is facilitated by its p3-recognition-based specific cleavage activity (2010), Cell Res., 20, 211-222.
[Chen 2011] Chen, G.; Gao, H.; Tang, J.; Huang, Y.; Chen, Y.; Wang, Y.; Zhao, H.; Lin, H.; Xie, Q.; Hong, K.; Li, J.; Yao, X. Benzamides and quinazolines from a mangrove actinomycetes Streptomyces sp. (No. 061316) and their inhibiting caspase-3 catalytic activity in vitro (2011), Chem. Pharm. Bull., 59, 447-451.
[Edelmann 2011] Edelmann, B.; Bertsch, U.; Tchikov, V.; Winoto-Morbach, S.; Perrotta, C.; Jakob, M.; Adam-Klages, S.; Kabelitz, D.; Schuetze, S. Caspase-8 and caspase-7 sequentially mediate proteolytic activation of acid sphingomyelinase in TNF-R1 receptosomes (2011), EMBO J., 30, 379-394.
[Li 2011] Li, M.; Ding, Y.; Mu, Y.; Ao, J.; Chen, X. Molecular cloning and characterization of caspase-3 in large yellow croaker (Pseudosciaena crocea) (2011), Fish Shellfish Immunol., 30, 910-916.
[Wang 2010b] Wang, X.H.; Zhang, L.; Mitch, W.E.; LeDoux, J.M.; Hu, J.; Du, J. Caspase-3 cleaves specific 19 S proteasome subunits in skeletal muscle stimulating proteasome activity (2010), J. Biol. Chem., 285, 21249-21257.
[Nakatsumi 2010] Nakatsumi, H.; Yonehara, S. Identification of functional regions defining different activity in caspase-3 and caspase-7 within cells (2010), J. Biol. Chem., 285, 25418-25425.
[Katao 2014] Katao, Y.; Shishido, M.; Inami, K.; Matsumoto, N.; Sawai, H. An inhibitory role for caspase-3 at the late stage of RANKL-induced osteoclast differentiation in RAW264 cells and mouse bone marrow macrophages (2014), Cell Biol. Int., 38, 723-728.
[Yun 2014] Yun, N.; Lee, Y.M.; Kim, C.; Shibayama, H.; Tanimura, A.; Hamanaka, Y.; Kanakura, Y.; Park, I.S.; Jo, A.; Shin, J.H.; Ju, C.; Kim, W.K.; Oh, Y.J. Anamorsin, a novel caspase-3 substrate in neurodegeneration (2014), J. Biol. Chem., 289, 22183-22195.
[Fernandez 2015] Fernandez, M.B.; Daleo, G.R.; Guevara, M.G. Isolation and characterization of a Solanum tuberosum subtilisin-like protein with caspase-3 activity (StSBTc-3) (2015), Plant Physiol. Biochem., 86, 137-146.
[Smart 2017] Smart, A.D.; Pache, R.A.; Thomsen, N.D.; Kortemme, T.; Davis, G.W.; Wells, J.A. Engineering a light-activated caspase-3 for precise ablation of neurons in vivo (2017), Proc. Natl. Acad. Sci. USA, 114, E8174-E8183 .